Relations of Homo sapiens SNRPC in Comparative Toxicogenomics Database, through Pathway Commons
Pathway Commons computed the links between genes from records about chemicals. Many just mean that two genes share a chemical or a treatment in the cited papers.

SNRPC has its state changed by AQP7 [PMID 11972053, 32406909]; AQP9 [PMID 11972053, 19341753, 32406909]; AS3MT [PMID 28537708, 32406909]; CTSL [PMID 23968587, 32406909]; GSTO1 [PMID 16930657, 32406909]; OGA; PNP [PMID 12928150, 19248796, 32406909]; SLCO1B1 [PMID 16479312, 32406909].
SNRPC is affected by 2-palmitoylglycerol [PMID 37199045]; CGP 52608 [PMID 28238834]; FR900359 [PMID 37730182]; Yessotoxin [PMID 30679557]; acrolein [PMID 32699268]; aflatoxin B1 [PMID 27153756]; alpha-pinene [PMID 32699268]; arsenite(3-) [PMID 32406909]; bisphenol A [PMID 21786754, 29275510, 30903817, 33376534]; cadmium dichloride [PMID 24527689]; caffeine [PMID 35688186]; cisplatin [PMID 27392435]; enzyme inhibitor [PMID 23301498]; ivermectin [PMID 32959892]; lead(0) [PMID 28903495]; ozone [PMID 32699268]; perfluorooctanoic acid [PMID 26879310]; sodium arsenite [PMID 34032870]; temozolomide [PMID 31758290]; volatile organic compound [PMID 32699268].
SNRPC is in a complex with G3BP1; RORA.